Impact of H2S on Obesity-Associated Metabolic Disturbances
The Impact of H2S on Obesity-Associated Metabolic Disturbances. Ferran Comas, et al. Antioxidants (Basel). 2021 May;10(5):633. PMC8143163, F1

Overview of the transsulfuration pathway. There are four enzymatic pathways for the biosynthesis of H2S, including CBS, CSE, MPST coupled with CAT, and MPST coupled with DAO. Non-enzymatic H2S generation occurs in the presence of reducing equivalents such as NADPH and NADH, reactive sulfur species in persulfides, thiosulfate, and polysulfides that are reduced into H2S and other metabolites. The transsulfuration pathway intersects with the transmethylation pathway at homocysteine. Methionine is an indispensable amino acid and is transmethylated intracellularly via S-adenosylmethionine (SAM), an important methyl donor for most biological methylation reactions, producing S-adenosylhomocysteine (SAH) in this process, and is then hydrolyzed to homocysteine. Homocysteine can be remethylated back to methionine by N5,N10-methylenetetrahydrofolate reductase (MTHFR). The cysteine generated by the pathway can be conducted into GSH synthesis by the action of the enzymes γ-glutamyl cysteine synthetase (γ-GCS) and glutathione synthetase (GS) or converted to other sulfur-containing molecules such as taurine. Taurine is generated by the action of three enzymes, CDO, cysteine sulfinic acid decarboxylase (CSAD), and hypotaurine dehydrogenase (HTAU-DH).

Candidate Homo sapiens genes, from OCR of the figure and alias matching: DAO, MPST, CAT, MTHFR, CBS, CSAD, CTH
Candidate Mus musculus genes, from OCR of the figure and alias matching: Dao, Mpst, Cat, H2-S, Mthfr, Cbs, Csad, Cth, H20, gs, Gs
